One subsystem of Zymomonas mobilis ZM4 (BioModels BIOMD0000001088), a genome-scale metabolic model of Zymomonas mobilis: 5 reactions and 3 genes.
The model assigns no subsystems; reactions are grouped by the KEGG pathway of their KEGG reaction, so a group may be only a fragment of its pathway.

1. glycine hydroxymethyltransferase, EC 2.1.2.1
   L-Serine; L-2-Amino-3-hydroxypropionic acid; L-3-Hydroxy-alanine; Serine + Tetrahydrofolate; 5,6,7,8-Tetrahydrofolate; Tetrahydrofolic acid; THF; (6S)-Tetrahydrofolate; (6S)-Tetrahydrofolic acid; (6S)-THFA -> H2O;Water + Glycine; Aminoacetic acid; Gly + 5,10-Methylenetetrahydrofolate; (6R)-5,10-Methylenetetrahydrofolate; 5,10-Methylene-THF  (cytoplasm)
   Genes: Q5NN85

2. L-asparaginase, EC 3.5.1.1
   H2O;Water + L-Asparagine; 2-Aminosuccinamic acid -> Ammonia; NH3 + L-Aspartate; L-Aspartic acid; 2-Aminosuccinic acid; L-Asp  (cytoplasm)
   Genes: Q5NLV3

3. asparagine synthetase, EC 6.3.1.1
   ATP; Adenosine 5'-triphosphate + Ammonia; NH3 + L-Aspartate; L-Aspartic acid; 2-Aminosuccinic acid; L-Asp -> Diphosphate; Diphosphoric acid; Pyrophosphate; Pyrophosphoric acid; PPi + AMP; Adenosine 5'-monophosphate; Adenylic acid; Adenylate; 5'-AMP; 5'-Adenylic acid; 5'-Adenosine monophosphate; Adenosine 5'-phosphate + H+;Hydron + L-Asparagine; 2-Aminosuccinamic acid  (cytoplasm)

4. gamma-glutamyltranspeptidase or glutathione hydrolase, EC 2.3.2.2
   L-Glutamate; L-Glutamic acid; L-Glutaminic acid; Glutamate + H+;Hydron + 3-Cyano-L-alanine; L-3-Cyanoalanine; L-beta-Cyanoalanine -> H2O;Water + gamma-Glutamyl-beta-cyanoalanine  (cytoplasm)
   Genes: Q5NMP8

5. gamma-glutamyltranspeptidase or glutathione hydrolase, EC 2.3.2.2
   L-Glutamate; L-Glutamic acid; L-Glutaminic acid; Glutamate + H+;Hydron + 3-Aminopropiononitrile; beta-Aminopropionitrile -> H2O;Water + gamma-Glutamyl-beta-aminopropiononitrile; gamma-Glutamyl-3-aminopropiononitrile  (cytoplasm)
   Genes: Q5NMP8

Genes: Q5NN85, Q5NMP8, Q5NLV3

Subsystem: Cyanoamino acid metabolism